cyantraniliprole
Insecta, Comparative Toxicogenomics Database, MeSH C558219

Effects on cell and tissue processes:
- cyantraniliprole results in increased positive regulation of ryanodine-sensitive calcium-release channel activity (PMID 25688713)
